Kinetic measurements of one enzymatic reaction
Salmonella typhimurium: Acid-D-ammonia (or amine) ligases (amide synthases) (EC 6.3.1), cbiA (P29946). Source: Mechanism of Cobyrinic Acid a,c-diamide Synthetase from Salmonella typhimurium LT2 (PMID 15311923).
  - forward direction; rate law Michaelis-Menten; pH 7.7, 30 °C; concentration(ADP) 0.002 M, Km(Glutamine) 0.0032 ± 0.0008 M, concentration(unknown compound) 0.024 to 0.096 mg/ml, concentration(Cobyrinate a,c-diamide) 2.5e-05 M, concentration(Glutamine) 0 to 0.04 M, kcat 1.5 ± 0.1 s^-1

Reaction: 2 ADP + 2 H2O + 2 Glutamine + Cobyrinate <-> 2 Phosphate + 2 AMP + 2 Glutamate + Cobyrinate a,c-diamide (SABIO-RK)
MetaNetX Reaction: MNXR132878